# C1b-C8x:*-*:C5a+C6a-C8y+C8y; C5a-C8y:*-*:C1b+C2b+O5a-C8x+C8x+O1a; C6a-C8y:O6a+*-*+C8y:C1b+O6a-C8x+O1a; C6a-C8y:O6a+*-*+C8y:C2b+O6a-C8x+O1a
KEGG reaction class RC01016 (atom-type changes at the reaction centre, the different atoms and the matched atoms)

Substrate-product pairs:
2-Maleylacetate / Benzene-1,2,4-triol

Reactions:
Benzene-1,2,4-triol + Oxygen <=> 2-Maleylacetate (R03891)

Pathways:
Chlorocyclohexane and chlorobenzene degradation (rn00361)
Metabolic pathways (rn01100)
Microbial metabolism in diverse environments (rn01120)

Orthologs:
hydroxyquinol 1,2-dioxygenase [EC:1.13.11.37] (K04098)
